Organism: Homo sapiens
Source: UniProt keyword, keyword

Members (20):
- COX10, COX15, LRPPRC, MRPL39, MT-ATP6, MT-ND2, MT-ND3, MT-ND5, MT-ND6, NARS2, NDUFA4, NDUFAF5, NDUFS7, NDUFV1, PDHA1, POLG, SCO2, SDHA, SURF1, TACO1

Category: Leigh syndrome